Regulon: FlpA regulon
Species: Oenococcus oeni PSU-1
Database: RegPrecise 3
Biological process: Heavy metal resistance
Effector: Oxygen
Regulator family: CRP
Regulator locus tag: OEOE_0355
Regulog: FlpA - Lactobacillaceae
Regulator type: Transcription factor
Regulation mode: activator (repressor)
Size: 3 genes in 2 operons
Method: comparative genomics reconstruction; positions are relative to the first gene's start codon

Regulated operons:
Operon copZ-dps
  Site: TTCTTGACGGCCGTCAAGTT at -126 (score 6)
  copZ (OEOE_0354): Copper chaperone
  dps (OEOE_0353): Non-specific DNA-binding protein Dps / Iron-binding ferritin-like antioxidant protein / Ferroxidase (EC 1.16.3.1)
Operon flpA
  Site: AACTTGACGGCCGTCAAGAA at -142 (score 6)
  flpA (OEOE_0355): Heavy metal resistance transcriptional regulator FlpA, Crp family
